Transferred to 1.14.14.24
EC 1.14.13.159
Class: Oxidoreductases > Acting on paired donors, with incorporation or reduction of molecular oxygen > With NADH or NADPH as one donor, and incorporation of one atom of oxygen into the other donor

## Comment
* Transferred entry: vitamin D 25-hydroxylase. Now EC 1.14.14.24, vitamin D 25-hydroxylase

## History
* EC 1.14.13.159 created 2012, deleted 2016
